# dichloromethane dehalogenase
KEGG ortholog K17070
Symbol: dcmA
EC: 4.5.1.3

## Reactions catalysed
  Dichloromethane + H2O <=> Formaldehyde + 2 Hydrochloric acid (R00603)

## Pathways
  Chloroalkane and chloroalkene degradation (map00625)
  Microbial metabolism in diverse environments (map01120)

## Functional classification
  Enzymes > 4. Lyases > 4.5  Carbon-halide lyases > 4.5.1  Carbon-halide lyases (only sub-subclass identified to date) > 4.5.1.3  dichloromethane dehalogenase

## Cross-references
  GO: 0018834

## References
  Vuilleumier S et al. Methylobacterium genome sequences: a reference blueprint to investigate microbial metabolism of C1 compounds from natural and industrial sources. PLoS One 4:e5584 (2009) doi:10.1371/journal.pone.0005584
